MLL4 and MLL3 complexes regulate expression of PPARG target genes in adipogenesis and hepatic steatosis (part 3 of 6)

Organism: Homo sapiens
Source: Reactome R-HSA-9841922

Part of: Epigenetic regulation of adipogenesis genes by MLL3 and MLL4 complexes

Steps, following the curated links (steps without a link are placed after those that make their inputs), 37 in all:

Step 9: Coactivators are recruited to liganded PPARG:RXRA heterodimer
Transcriptional coactivators recruited to the ligand binding domain (LBD) of the ligand-bound heterodimer of PPARG and RXRA include histone acetyltransferases, such as NCOA1, NCOA3, CREBBP, and EP300, components of the MED1 complex (also known as DRIP or TRAP complex), and PPAR-specific (PPARGC1A, PPARGC1B) and non-specific (NCOA2, NCOA4, NCOA6) coactivators.
NCOA1 (SRC1) binding to PPARG is supported by multiple studies (Zhu et al. 1996: mouse Ncoa1 shown to bind to mouse Pparg1 and act as its coactivator; DiRenzo et al. 1997: NCOA1 from African green monkey cell line CV-1 shown to bind both mouse Pparg and human RXRA; Oberfield et al. 1999: binding to human PPARG2 shown; Yang et al. 2000: ligand-dependent binding of PPARG to NCOA1, and ligand-dependent binding of NCOA1 to the DNA-bound PPARG:RXRA heterodimer, species unspecified - presumably human; Mueller et al. 2002: comparable binding of mouse Ncoa1 to both Pparg1 and Pparg2 mouse isoforms; Fujimura et al. 2005: human recombinant NCOA1 associates with recombinant human PPARG2 in the presence of PPARG agonists; Allen et al. 2006: a mammalian two-hybrid assay using recombinant mouse proteins showed that PPARG agonists induce association of Ncoa1, to Pparg). NCOA1 possesses a single LXXLL motif that binds to LBDs of nuclear receptors so that one molecule of NCOA1 is bound to PPARG and one is bound to RXRA (Gampe et al. 2000). The structural study showed that the LXXLL motif of human NCOA1 interacts with the LBD of human PPARG bound to synthetic agonist rosiglitazone, similarly to previously established interactions between NCOA1 and other nuclear receptors (Nolte et al. 1998). NCOA1 also binds to RXRA in a ligand-dependent manner (Yang et al. 2000: species unspecified).
NCOA3 (ACTR) binding to PPARG is supported by multiple studies (Yang et al. 2000: ligand-dependent binding of PPARG to NCOA3, and ligand-dependent binding of NCOA3 to the DNA-bound PPARG:RXRA heterodimer, species unspecified - presumably human; Hartig et al. 2011: fluorescence resonance energy transfer – FRET – using human NCOA3 and PPARG). NCOA3 also binds to RXRA in a ligand-dependent manner (Yang et al. 2000: species unspecified).
CREBBP (CBP) binding to PPARG is supported by multiple studies (Mizukami and Taniguchi 1997: binding of mouse Crebbp to human PPARG2 in the presence of synthetic PPARG agonist; Oberfield et al. 1999: binding to human PPARG2 shown; Gelman et al. 1999: binding of the N-terminal region of CREBBP to human PPARG2 in the presence of synthetic PPARG agonists; Fujimura et al. 2005: human recombinant CREBBP associates with recombinant human PPARG2 in the presence of PPARG agonists; Allen et al. 2006: a mammalian two-hybrid assay using recombinant mouse proteins showed that PPARG agonists induce association of Crebbp to Pparg; Xie et al. 2015: binding of human CREBBP to PPARG2 in response to synthetic PPARG agonist; Park et al. 2022: a flavonoid, kaempferol, is a PPARG antagonist that prevents rosiglitazone-induced association of Crebbp with Pparg at Pparg target loci in mouse adipocytes).
EP300 (p300) binding to PPARG is supported by multiple studies (Gelman et al. 1999: EP300 stimulates transcription from PPAR response elements - PPREs - in the presence of synthetic PPARG ligands, and the N-terminus of EP300 binds to human PPARG2; Jang and Jung 2015: binding of Pparg to Ep300 in mouse white preadipocyte line 3T3-L1 is negatively regulated by Atf3). EP300 was reported to acetylate PPARG, which increases PPARG transcriptional activity (Han et al. 2010). Levels of acetylated PPARG are significantly lower in young than in senescent human embryonic lung diploid fibroblast cell lines (Han et al. 2010). EP300 was reported to directly bind to RXRA in a ligand-dependent manner and acetylate it on lysine residue K145, which increases RXRA transcriptional activity (Zhao et al. 2007: recombinant and endogenous human RXRA and EP300 were used). The interaction between EP300 and RXRA is negatively regulated by NR4A1 (also known as TR3), an orphan nuclear receptor, which can sequester RXRA to mitochondria, triggering apoptosis (Zhao et al. 2007).
The A/B domain of PPARG (residues 1-136 in mouse Pparg2) is needed for recruitment of CREBBP and EP300 to PPARG target genes (Bugge et al. 2009).
PCAF is another histone acetyltransferase that may associate with PPARG (Puigserver et al. 1999).
The entire MED1 complex (also known as DRIP or TRAP complex) co-immunoprecipitates (coIPs) with the ligand-bound PPARG (Yang et al. 2000: ligand-dependent coIP of the MED1 complex associated with PPARG, ligand-dependent association of MED1 with the DNA-bound PPARG:RXRA heterodimer, species unspecified; Ge et al. 2002: recombinant mouse Pparg2 was used to coIP proteins from mouse embryonic fibroblasts; Allen et al. 2006: a mammalian two-hybrid assay using recombinant mouse proteins showed that PPARG agonists induce association of Med1, also known as TRAP220, to Pparg (Allen et al. 2006). Ge et al. 2008: recombinant mouse Pparg was used to coIP proteins from HeLa cell nuclear extracts). The interaction between MED1 and PPARG involves the LXXLL motifs in MED1 that are known to associate with nuclear receptors (Ge et al. 2008: mouse Pparg2 and human MED1 were used). Mouse Med1 binds with similar affinity to mouse Pparg1 and Pparg2 isoforms (Mueller et al. 2002). Epigenetic readers, such as BRD4, which can bind to epigenetic marks deposited at the PPARG target genes, may enable recruitment of the MED1 complex during adipogenesis (Lee et al. 2017). Mouse Med1 knockout fibroblasts were reported to be refractory to Pparg2-stimulated adipogenesis but not to Myod-stimulated myogenesis (Ge et al. 2002), but this does not depend on direct interaction between MED1 and PPARG (Ge et al. 2008). Knockout of another Mediator complex subunit, Med24, also impairs the adipogenic program in mouse fibroblasts (Ge et al. 2008). In mouse 3T3-L1 preadipocyte line, it was shown that the Mediator complex component Med14 directly interacts with the N-terminus of Pparg2 and facilitates the recruitment of the Mediator complex to PPARG targets (Grontved et al. 2010). Med14 knockdown impairs adipogenesis in 3T3-L1 cells (Grontved et al. 2010). Mouse Med14 binds with similar affinity to mouse Pparg1 and Pparg2 isoforms (Mueller et al. 2002). A structural study of the RXRA heterodimer with VDR (Vitamin D3 receptor) found that a single molecule of MED1 was bound to the heterodimer, interacting with both RXRA and VDR (Belorusova et al. 2020: human proteins were used), which implies that a single MED1 complex associates with one PPARG:RXRA heterodimer. In an earlier study, RXRA was shown to have a lower affinity for MED1 compared to PPARG2 (Yang et al. 2000: species unspecified).
PPARGC1A (PGC-1alpha) possesses largely independent PPARG, EP300, and MED1 interaction domains (Wallberg et al. 2003). Mouse Ppargc1a binds with equal affinity to mouse Pparg1 and Pparg2 isoforms (Mueller et al. 2002). Human recombinant PPARGC1A associates with recombinant human PPARG2 in the presence of PPARG agonists (Fujimura et al. 2005). Direct interaction between PPARGC1A and MED1 may explain recruitment of MED1 to PPARG even in the absence of LXXLL motifs in MED1 (Ge et al. 2008). Recombinant mouse Ppargc1a coIPs Mediator complex subunits besides MED1 from nuclear extracts of HeLa cells and wild-type, but not Med1 knockout MEFs (Wallberg et al. 2003). In a luciferase reporter assay, transcription from a PPRE is enhanced when PPARGC1A and MED1 are both present in addition to the PPARG:RXRA heterodimer and PPARG natural agonist 15dJ2, and all four proteins form a complex on target DNA based on electrophoretic mobility shift assay (EMSA) (Wallberg et al. 2003). When template DNA is histone-coated, prior EP300-mediated histone acetylation is required for PPARGC1A-stimulated transcription of PPARG:RXRA targets (Wallberg et al. 2003). Besides direct binding to PPARG, the histone acetyltransferases CREBBP, EP300, and NCOA1 also interact directly with PPARGC1A and PPARGC1A, which may aid in recruiting them to PPARG (Puigserver et al. 1999). The more N-terminal of the two PPARGC1A LXXLL motifs is necessary for its interaction with the coactivator-binding domain of PPARG (Li et al. 2008: human recombinant PPARGC1A and PPARG fragments were used for the crystallographic structural study). In mouse, it was shown that Naa10, an N-acetyltransferase, acetylates Ppargc1a, preventing its association with Pparg, and inhibiting beige adipocyte-mediated thermogenesis (Lee et al. 2019). NAA10 is overexpressed in cancer and in white adipose tissue of obese mice and humans (Lee et al. 2019). PPARGC1A was shown to directly associate with RXRA in a ligand-dependent manner and act as an RXRA co-activator, that may, in addition, facilitate recruitment of NCOA2 to RXRA (Delrive et al. 2002: human PPARGC1A and mouse Rxra were used).
PPARGC1B (also known as PGC1beta) can also bind PPARG and act as a transcriptional coactivator (Parham et al. 2015: human PPARG and human PPARGC1B co-immunoprecipitate in human endothelial cells treated with sphingosine 1-phosphate, also known as S1P, a putative PPARG ligand). Ppargc1b is strongly induced during differentiation of mouse brown adipocytes in a Ppargc1a-independent manner (Uldry et al. 2006). The presence of either Ppargc1a or Ppargc1b is needed for the development of mouse brown adipocytes and to increase mitochondrial density in differentiated mouse brown adipocytes in response to cold-induced adrenergic signaling (Uldry et al. 2006). Based on studies in mice, PPARGC1B is likely itself a PPARG target gene, with the PPARG:RXRA heterodimer shown to bind PPREs in the first intron of the PPARGC1B gene to induce PPARGC1B expression (Deng et al. 2011: Pparg-mediated induction of Ppargc1b was shown in mouse white preadipocyte cell line 3T3-L1 and in the white adipose tissue of obese mice). PPARGC1B and PPARGC1A likely bind to PPARG in a mutually exclusive manner.
NCOA2 was reported to bind to PPARG in a ligand-dependent manner (Yang et al. 2000: ligand-dependent binding of NCOA2 to the DNA-bound PPARG:RXRA heterodimer, species unspecified, presumably human; Hartig et al. 2011: interaction between human PPARG and NCOA2 by FRET). While NCOA2 was reported to bind to RXRA in a ligand-dependent manner (Yang et al. 2000: species unspecified), in a structural study in which recombinant human proteins were used, the ligand-bound PPARG:RXRA heterodimer was reported to contain only one molecule of NCOA2, bound to PPARG (Osz et al. 2012). Another study, also using recombinant human proteins confirmed the 1:1 stoichiometry of the ligand-bound PPARX:RXRA heterodimer and NCOA2, showing that a single molecule of NCOA2 interacts with both RXRA (more weakly) and PPARG (more strongly), and this interaction is facilitated by both RXRA and PPARG binding to their respective ligands and to target DNA (de Vera et al. 2017).
NCOA4 (ARA70) was shown to bind directly to both PPARG and RXRA and activate transcription of PPARG target genes (Heinlein et al. 1999: human NCOA4, human RXRA, and mouse Pparg1 were used; binding to RXRA was dependent on the presence of RXRA ligand 9-cis-retinoic acid; binding to Pparg1 was enhanced in the presence of PPARG natural ligand 15dJ2 - 5-deoxy-delta12,14-prostaglandin J2).
Based on a study using mouse proteins, NCOA6 directly binds to both PPARG and RXRA in a ligand-dependent manner and stimulates PPARG:RXRA-mediated transcription (Zhu et al. 2000).
Based on studies in mouse white preadipocyte cell line 3T3-L1, AJUBA was reported to act both as a coactivator of PPARG, aiding in recruitment of EP300 and CREBBP to PPARG (Li et al. 2016), and to act upstream of PPARG, as a coactivator of CEBPB, aiding in recruitment of CREBBP and EP300 to CEBPB at PPARG and CEBPA gene promoters (Yan et al. 2022).
Combinations of coactivators that simultaneously bind to ligand-activated PPARG:RXRA dimers have not been fully elucidated, but can be regulated by cell type- and/or developmental stage-specific gene expression and posttranslational modifications. Also, different coactivators were reported to bind with different affinities to the PPARG:RXRA heterodimer in response to different PPARG and RXRA agonists (Yang et al. 2000: species unspecified). During human adipocyte differentiation, mRNA and protein levels of NCOA2 and NCOA3 were reported to remain constant, while levels of NCOA1 increase; siRNA-mediated knockdown of NCOA1, however, does not affect lipogenesis significantly, while siRNA-mediated knockdown of NCOA2 and NCOA3 does (Hartig et al. 2011). Inhibitory phosphorylation of PPARG on serine residue S112, known to diminish PPARG ligand affinity, interaction with NCOAs, transcriptional activity and adipogenic capacity, was shown to be increased upon NCOA2 and NCOA3 knockdown and decreased after NCOA1 knockdown (Hartig et al. 2011). CDK5-mediated phosphorylation of PPARG2 on serine residue S273 (corresponds to S245 in PPARG1) was reported to decrease the affinity of PPARG2 for the coactivator proteins MED1 (TRAP220), PPARGC1A (PGC 1alpha), and NCOA2 (TIF2) (Dias et al. 2020: human recombinant PPARG2 was used with human recombinant NCOA2, human recombinant MED1, and mouse recombinant PPARGC1A). Binding of NCOA1 and MED1 does not appear to occur simultaneously on each subunit of the PPARG:RXRA heterodimer (Yang et al. 2000). Relative level of NCOA1 to NCOA2 can modulate energy metabolism (Picard et al. 2002). Ncoa2 knockout mice are protected against obesity and exhibit enhanced adaptive thermogenesis, while Ncoa1 knockout mice are prone to obesity due to reduced energy expenditure (Picard et al. 2002). In brown adipose tissue of mice, the lack of NCOA2 facilitates the interaction of PPARGC1A with NCOA1, which promotes transcription of thermogenic genes (Picard et al. 2002). As the roles of individual NCOAs have not been clarified, NCOA1, NCOA2, and NCOA3 are annotated as candidates in this reaction.
TRAP coactivator complex + PPARG ligands:PPARG:RXRA ligands:RXRA:adipogenesis genes:Nucleosomes + PPARGC1A, PPARGC1B + CBP/p300 + (NCOA1, NCOA2, NCOA3) → Activated PPARG:RXRA:adipogenesis genes:Nucleosomes
Compartment: nucleoplasm
Activators (+): AJUBA
Negative regulators: CDK5
Where:
  TRAP coactivator complex = complex of MED13, MED6, MED31, CCNC, MED20, MED30, MED16, CDK8, MED23, MED1, MED12, MED7, MED17, MED4, MED10, MED27, MED24, MED14
  PPARG ligands:PPARG:RXRA ligands:RXRA:adipogenesis genes:Nucleosomes = any of Ligand-bound PPARG:Ligand-bound RXRA:ACSL1 gene:nucleosomes, Ligand-bound p-Y78,Y102-PPARG2:Ligand-bound RXRA:ACSS3 gene:nucleosomes, Ligand-bound PPARG:Ligand-bound RXRA:ADIPOQ gene:nucleosomes, Ligand-bound PPARG:Ligand-bound RXRA:AGPAT2 gene:nucleosomes, Ligand-bound PPARG:Ligand-bound RXRA:ANGPTL4 gene:nucleosomes, Ligand-bound PPARG:Ligand-bound RXRA:CD36 gene:nucleosomes, Ligand-bound PPARG:Ligand-bound RXRA:CEBPA gene:nucleosomes, Ligand-bound PPARG:Ligand-bound RXRA:CIDEC gene:nucleosomes, Ligand-bound PPARG:Ligand-bound RXRA:DGAT2 gene:nucleosomes, Ligand-bound p-Y78,Y102-PPARG2:Ligand-bound RXRA:ELOVL5 gene:nucleosomes, Ligand-bound PPARG:Ligand-bound RXRA:FABP4 gene:nucleosomes, Ligand-bound p-Y78,Y102-PPARG2:Ligand-bound RXRA:GPAM gene:nucleosomes, Ligand-bound PPARG:Ligand-bound RXRA:LIPE gene:nucleosomes, Ligand-bound PPARG:Ligand-bound RXRA:LPIN1 gene:nucleosomes, Ligand-bound PPARG:Ligand-bound RXRA:LPL gene:nucleosomes, Ligand-bound PPARG:Ligand-bound RXRA:MGLL gene:nucleosomes, Ligand-bound PPARG:Ligand-bound RXRA:PDK4 gene:nucleosomes, Ligand-bound PPARG:Ligand-bound RXRA:PEX11A gene:nucleosomes, Ligand-bound PPARG:Ligand-bound RXRA:PLIN1 gene:nucleosomes, Ligand-bound PPARG:Ligand-bound RXRA:PLIN2 gene:nucleosomes, Ligand-bound PPARG:Ligand-bound RXRA:PLIN4 gene:nucleosomes, Ligand-bound PPARG:Ligand-bound RXRA:PNPLA2 gene:nucleosomes, Ligand-bound PPARG:Ligand-bound RXRA:PPARG gene:nucleosomes, Ligand-bound PPARG:Ligand-bound RXRA:SCD gene:nucleosomes, Ligand-bound p-Y78,Y102-PPARG2:Ligand-bound RXRA:SCD5 gene:nucleosomes, Ligand-bound p-Y78,Y102-PPARG2:Ligand-bound RXRA:THRSP gene:nucleosomes
  Ligand-bound PPARG:Ligand-bound RXRA:ACSL1 gene:nucleosomes = complex of PPARG:RXRA, PPARG natural ligands, ACSL1 gene:Nucleosome, RXRA natural ligands
  PPARG:RXRA = any of PPARG1:RXRA Heterodimer, PPARG2:RXRA Heterodimer, p-Y78,Y102-PPARG2:RXRA Heterodimer
  PPARG1:RXRA Heterodimer = complex of PPARG1, RXRA
  PPARG2:RXRA Heterodimer = complex of PPARG2, RXRA
  p-Y78,Y102-PPARG2:RXRA Heterodimer = complex of p-Y78,Y102-PPARG2, RXRA
  p-Y78,Y102-PPARG2: with O4'-phospho-L-tyrosine at 78, O4'-phospho-L-tyrosine at 102
  PPARG natural ligands = any of 15d-PGJ2, 13S-HODE, 9S-HODE
  15d-PGJ2 = 15-deoxy-Delta(12,14)-prostaglandin J2(1-)
  ACSL1 gene:Nucleosome = complex of Nucleosome (Deacetylated), ACSL1 gene
  Nucleosome (Deacetylated) = complex of 2 HIST1H4 (H4C1), 2 Histone H2B, 2 Histone H2A, 2 Histone H3
  Histone H2B = any of HIST1H2BK, HIST3H2BB, HIST1H2BA (H2BC1), HIST1H2BC (H2BC4), HIST1H2BD (H2BC5), HIST1H2BL, HIST1H2BN, HIST1H2BM, HIST1H2BB (H2BC3), HIST1H2BH (H2BC9), HIST1H2BO, HIST2H2BE, HIST1H2BJ, H2BFS (H2BC12L)
  Histone H2A = any of Histone H2A-Bbd (H2AB1), HIST1H2AB (H2AC4), HIST1H2AJ, HIST1H2AD (H2AC7), HIST1H2AC (H2AC6), HIST2H2AA3, HIST2H2AC, H2AFJ (H2AJ), H2AFV (H2AZ2), H2AFX (H2AX)
  Histone H3 = any of HIST1H3A (H3C1), HIST2H3A (H3C15), H3F3A (H3-3A)
  RXRA natural ligands = any of 9cRA, DHA, Phytanate
  9cRA = 9-cis-retinoic acid
  DHA = (4Z,7Z,10Z,13Z,16Z,19Z)-docosahexaenoate
  Ligand-bound p-Y78,Y102-PPARG2:Ligand-bound RXRA:ACSS3 gene:nucleosomes = complex of PPARG natural ligands, p-Y78,Y102-PPARG2:RXRA:ACSS3 gene:nucleosomes, RXRA natural ligands
  p-Y78,Y102-PPARG2:RXRA:ACSS3 gene:nucleosomes = complex of p-Y78,Y102-PPARG2:RXRA Heterodimer, ACSS3 gene:nucleosome
  ACSS3 gene:nucleosome = complex of Nucleosome (Deacetylated), ACSS3 gene
  Ligand-bound PPARG:Ligand-bound RXRA:ADIPOQ gene:nucleosomes = complex of PPARG:RXRA, PPARG natural ligands, ADIPOQ gene:Nucleosome, RXRA natural ligands
  ADIPOQ gene:Nucleosome = complex of Nucleosome (Deacetylated), ADIPOQ gene
  Ligand-bound PPARG:Ligand-bound RXRA:AGPAT2 gene:nucleosomes = complex of PPARG:RXRA, PPARG natural ligands, AGPAT2 gene:nucleosome, RXRA natural ligands
  AGPAT2 gene:nucleosome = complex of Nucleosome (Deacetylated), AGPAT2 gene
  Ligand-bound PPARG:Ligand-bound RXRA:ANGPTL4 gene:nucleosomes = complex of PPARG:RXRA, PPARG natural ligands, ANGPTL4 gene:Nucleosome, RXRA natural ligands
  ANGPTL4 gene:Nucleosome = complex of Nucleosome (Deacetylated), ANGPTL4 gene
  Ligand-bound PPARG:Ligand-bound RXRA:CD36 gene:nucleosomes = complex of PPARG:RXRA, PPARG natural ligands, RXRA natural ligands, CD36 gene:Nucleosomes
  CD36 gene:Nucleosomes = complex of Nucleosome (Deacetylated), CD36 gene
  Ligand-bound PPARG:Ligand-bound RXRA:CEBPA gene:nucleosomes = complex of PPARG:RXRA, PPARG natural ligands, CEBPA gene:Nucleosome, RXRA natural ligands
  CEBPA gene:Nucleosome = complex of Nucleosome (Deacetylated), CEBPA gene
  Ligand-bound PPARG:Ligand-bound RXRA:CIDEC gene:nucleosomes = complex of PPARG:RXRA, PPARG natural ligands, RXRA natural ligands, CIDEC gene:nucleosome
  CIDEC gene:nucleosome = complex of Nucleosome (Deacetylated), CIDEC gene
  Ligand-bound PPARG:Ligand-bound RXRA:DGAT2 gene:nucleosomes = complex of PPARG:RXRA, PPARG natural ligands, RXRA natural ligands, DGAT2 gene:Nucleosome
  DGAT2 gene:Nucleosome = complex of Nucleosome (Deacetylated), DGAT2 gene
  Ligand-bound p-Y78,Y102-PPARG2:Ligand-bound RXRA:ELOVL5 gene:nucleosomes = complex of PPARG natural ligands, RXRA natural ligands, p-Y78,Y102-PPARG2:RXRA:ELOVL5 gene:nucleosomes
  p-Y78,Y102-PPARG2:RXRA:ELOVL5 gene:nucleosomes = complex of p-Y78,Y102-PPARG2:RXRA Heterodimer, ELOVL5 gene:nucleosome
  ELOVL5 gene:nucleosome = complex of Nucleosome (Deacetylated), ELOVL5 gene
  Ligand-bound PPARG:Ligand-bound RXRA:FABP4 gene:nucleosomes = complex of PPARG:RXRA, PPARG natural ligands, RXRA natural ligands, FABP4 gene:Nucleosomes
  FABP4 gene:Nucleosomes = complex of Nucleosome (Deacetylated), aP2 gene (FABP4)
  Ligand-bound p-Y78,Y102-PPARG2:Ligand-bound RXRA:GPAM gene:nucleosomes = complex of p-Y78,Y102-PPARG2:RXRA:GPAM gene:nucleosomes, PPARG natural ligands, RXRA natural ligands
  p-Y78,Y102-PPARG2:RXRA:GPAM gene:nucleosomes = complex of p-Y78,Y102-PPARG2:RXRA Heterodimer, GPAM gene:nucleosome
  GPAM gene:nucleosome = complex of Nucleosome (Deacetylated), GPAM gene
  Ligand-bound PPARG:Ligand-bound RXRA:LIPE gene:nucleosomes = complex of PPARG:RXRA, PPARG natural ligands, RXRA natural ligands, LIPE gene:Nucleosome
  LIPE gene:Nucleosome = complex of Nucleosome (Deacetylated), LIPE gene
  Ligand-bound PPARG:Ligand-bound RXRA:LPIN1 gene:nucleosomes = complex of PPARG:RXRA, PPARG natural ligands, RXRA natural ligands, LPIN1 gene:Nucleosome
  LPIN1 gene:Nucleosome = complex of Nucleosome (Deacetylated), LPIN1 gene
  Ligand-bound PPARG:Ligand-bound RXRA:LPL gene:nucleosomes = complex of PPARG:RXRA, PPARG natural ligands, LPL gene:Nucleosome, RXRA natural ligands
  LPL gene:Nucleosome = complex of Nucleosome (Deacetylated), LPL gene
  Ligand-bound PPARG:Ligand-bound RXRA:MGLL gene:nucleosomes = complex of PPARG:RXRA, PPARG natural ligands, MGLL gene:Nucleosome, RXRA natural ligands
  MGLL gene:Nucleosome = complex of Nucleosome (Deacetylated), MGLL gene
  Ligand-bound PPARG:Ligand-bound RXRA:PDK4 gene:nucleosomes = complex of PPARG:RXRA, PPARG natural ligands, PDK4 gene:Nucleosome, RXRA natural ligands
  PDK4 gene:Nucleosome = complex of Nucleosome (Deacetylated), PDK4 gene
  Ligand-bound PPARG:Ligand-bound RXRA:PEX11A gene:nucleosomes = complex of PPARG:RXRA, PPARG natural ligands, PEX11A gene:Nucleosome, RXRA natural ligands
  PEX11A gene:Nucleosome = complex of Nucleosome (Deacetylated), PEX11A gene
  Ligand-bound PPARG:Ligand-bound RXRA:PLIN1 gene:nucleosomes = complex of PPARG:RXRA, PPARG natural ligands, RXRA natural ligands, PLIN1 gene:Nucleosome
  PLIN1 gene:Nucleosome = complex of Nucleosome (Deacetylated), PLIN1 gene
  Ligand-bound PPARG:Ligand-bound RXRA:PLIN2 gene:nucleosomes = complex of PPARG:RXRA, PPARG natural ligands, RXRA natural ligands, PLIN2 gene:nucleosome
  PLIN2 gene:nucleosome = complex of PLIN2 gene, Nucleosome (Deacetylated)
  Ligand-bound PPARG:Ligand-bound RXRA:PLIN4 gene:nucleosomes = complex of PLIN4 gene:Nucleosome, PPARG:RXRA, PPARG natural ligands, RXRA natural ligands
  PLIN4 gene:Nucleosome = complex of Nucleosome (Deacetylated), PLIN4 gene
  Ligand-bound PPARG:Ligand-bound RXRA:PNPLA2 gene:nucleosomes = complex of PPARG:RXRA, PPARG natural ligands, PNPLA2 gene:Nucleosome, RXRA natural ligands
  PNPLA2 gene:Nucleosome = complex of Nucleosome (Deacetylated), PNPLA2 gene
  Ligand-bound PPARG:Ligand-bound RXRA:PPARG gene:nucleosomes = complex of PPARG:RXRA, PPARG natural ligands, PPARG gene:Nucleosomes, RXRA natural ligands
  PPARG gene:Nucleosomes = complex of Nucleosome (Deacetylated), PPARG gene
  Ligand-bound PPARG:Ligand-bound RXRA:SCD gene:nucleosomes = complex of PPARG:RXRA, PPARG natural ligands, RXRA natural ligands, SCD gene:Nucleosome
  SCD gene:Nucleosome = complex of Nucleosome (Deacetylated), SCD gene
  Ligand-bound p-Y78,Y102-PPARG2:Ligand-bound RXRA:SCD5 gene:nucleosomes = complex of PPARG natural ligands, RXRA natural ligands, p-Y78,Y102-PPARG2:RXRA:SCD5 gene:nucleosomes
  p-Y78,Y102-PPARG2:RXRA:SCD5 gene:nucleosomes = complex of p-Y78,Y102-PPARG2:RXRA Heterodimer, SCD5 gene:nucleosome
  SCD5 gene:nucleosome = complex of Nucleosome (Deacetylated), SCD5 gene
  Ligand-bound p-Y78,Y102-PPARG2:Ligand-bound RXRA:THRSP gene:nucleosomes = complex of PPARG natural ligands, RXRA natural ligands, p-Y78,Y102-PPARG2:RXRA:THRSP gene:nucleosomes
  p-Y78,Y102-PPARG2:RXRA:THRSP gene:nucleosomes = complex of p-Y78,Y102-PPARG2:RXRA Heterodimer, THRSP gene:nucleosome
  THRSP gene:nucleosome = complex of Nucleosome (Deacetylated), THRSP gene
  PPARGC1A, PPARGC1B = any of PPARGC1A, PPARGC1B
  CBP/p300 = any of CREBBP, EP300
  (NCOA1, NCOA2, NCOA3) = any of NCOA1, NCOA2, NCOA3
  Activated PPARG:RXRA:adipogenesis genes:Nucleosomes = any of Activated PPARG:RXRA:ACSL1 gene:nucleosomes, Activated p-Y78,Y102-PPARG2:RXRA:ACSS3 gene:nucleosomes, Activated PPARG:RXRA:ADIPOQ gene:nucleosomes, Activated PPARG:RXRA:AGPAT2 gene:nucleosomes, Activated PPARG:RXRA:ANGPTL4 gene:nucleosomes, Activated PPARG:RXRA:CD36 gene:nucleosomes, Activated PPARG:RXRA:CEBPA gene:nucleosomes, Activated PPARG:RXRA:CIDEC gene:nucleosomes, Activated PPARG:RXRA:DGAT2 gene:nucleosomes, Activated p-Y78,Y102-PPARG2:RXRA:ELOVL5 gene:nucleosomes, Activated PPARG:RXRA:FABP4 gene:nucleosomes, Activated p-Y78,Y102-PPARG2:RXRA:GPAM gene:nucleosomes, Activated PPARG:RXRA:LIPE gene:nucleosomes, Activated PPARG:RXRA:LPIN1 gene:nucleosomes, Activated PPARG:RXRA:LPL gene:nucleosomes, Activated PPARG:RXRA:MGLL gene:nucleosomes, Activated PPARG:RXRA:PDK4 gene:nucleosomes, Activated PPARG:RXRA:PEX11A gene:nucleosomes, Activated PPARG:RXRA:PLIN1 gene:nucleosomes, Activated PPARG:RXRA:PLIN2 gene:nucleosomes, Activated PPARG:RXRA:PLIN4 gene:nucleosomes, Activated PPARG:RXRA:PNPLA2 gene:nucleosomes, Activated PPARG:RXRA:PPARG gene:nucleosomes, Activated PPARG:RXRA:SCD gene:nucleosomes, Activated p-Y78,Y102-PPARG2:RXRA:SCD5 gene:nucleosomes, Activated p-Y78,Y102-PPARG2:RXRA:THRSP gene:nucleosomes
  Activated PPARG:RXRA:ACSL1 gene:nucleosomes = complex of PPARG:RXRA, PPARG natural ligands, TRAP coactivator complex, ACSL1 gene:Nucleosome, RXRA natural ligands, PPARGC1A, PPARGC1B, CBP/p300, (NCOA1, NCOA2, NCOA3)
  Activated p-Y78,Y102-PPARG2:RXRA:ACSS3 gene:nucleosomes = complex of p-Y78,Y102-PPARG2:RXRA Heterodimer, PPARG natural ligands, TRAP coactivator complex, RXRA natural ligands, ACSS3 gene:nucleosome, PPARGC1A, PPARGC1B, CBP/p300, (NCOA1, NCOA2, NCOA3)
  Activated PPARG:RXRA:ADIPOQ gene:nucleosomes = complex of PPARG:RXRA, PPARG natural ligands, TRAP coactivator complex, ADIPOQ gene:Nucleosome, RXRA natural ligands, PPARGC1A, PPARGC1B, CBP/p300, (NCOA1, NCOA2, NCOA3)
  Activated PPARG:RXRA:AGPAT2 gene:nucleosomes = complex of PPARG:RXRA, PPARG natural ligands, TRAP coactivator complex, AGPAT2 gene:nucleosome, RXRA natural ligands, PPARGC1A, PPARGC1B, CBP/p300, (NCOA1, NCOA2, NCOA3)
  Activated PPARG:RXRA:ANGPTL4 gene:nucleosomes = complex of PPARG:RXRA, PPARG natural ligands, TRAP coactivator complex, ANGPTL4 gene:Nucleosome, RXRA natural ligands, PPARGC1A, PPARGC1B, CBP/p300, (NCOA1, NCOA2, NCOA3)
  Activated PPARG:RXRA:CD36 gene:nucleosomes = complex of PPARG:RXRA, PPARG natural ligands, TRAP coactivator complex, RXRA natural ligands, PPARGC1A, PPARGC1B, CD36 gene:Nucleosomes, CBP/p300, (NCOA1, NCOA2, NCOA3)
  Activated PPARG:RXRA:CEBPA gene:nucleosomes = complex of PPARG:RXRA, PPARG natural ligands, TRAP coactivator complex, CEBPA gene:Nucleosome, RXRA natural ligands, PPARGC1A, PPARGC1B, CBP/p300, (NCOA1, NCOA2, NCOA3)
  Activated PPARG:RXRA:CIDEC gene:nucleosomes = complex of PPARG:RXRA, PPARG natural ligands, TRAP coactivator complex, RXRA natural ligands, PPARGC1A, PPARGC1B, CIDEC gene:nucleosome, CBP/p300, (NCOA1, NCOA2, NCOA3)
  Activated PPARG:RXRA:DGAT2 gene:nucleosomes = complex of PPARG:RXRA, PPARG natural ligands, TRAP coactivator complex, RXRA natural ligands, PPARGC1A, PPARGC1B, DGAT2 gene:Nucleosome, CBP/p300, (NCOA1, NCOA2, NCOA3)
  Activated p-Y78,Y102-PPARG2:RXRA:ELOVL5 gene:nucleosomes = complex of PPARG natural ligands, TRAP coactivator complex, RXRA natural ligands, PPARGC1A, PPARGC1B, p-Y78,Y102-PPARG2:RXRA:ELOVL5 gene:nucleosomes, CBP/p300, (NCOA1, NCOA2, NCOA3)
  Activated PPARG:RXRA:FABP4 gene:nucleosomes = complex of PPARG:RXRA, PPARG natural ligands, TRAP coactivator complex, RXRA natural ligands, PPARGC1A, PPARGC1B, FABP4 gene:Nucleosomes, CBP/p300, (NCOA1, NCOA2, NCOA3)
  Activated p-Y78,Y102-PPARG2:RXRA:GPAM gene:nucleosomes = complex of p-Y78,Y102-PPARG2:RXRA:GPAM gene:nucleosomes, PPARG natural ligands, TRAP coactivator complex, RXRA natural ligands, PPARGC1A, PPARGC1B, CBP/p300, (NCOA1, NCOA2, NCOA3)
  Activated PPARG:RXRA:LIPE gene:nucleosomes = complex of PPARG:RXRA, PPARG natural ligands, TRAP coactivator complex, RXRA natural ligands, PPARGC1A, PPARGC1B, LIPE gene:Nucleosome, CBP/p300, (NCOA1, NCOA2, NCOA3)
  Activated PPARG:RXRA:LPIN1 gene:nucleosomes = complex of PPARG:RXRA, PPARG natural ligands, TRAP coactivator complex, RXRA natural ligands, PPARGC1A, PPARGC1B, LPIN1 gene:Nucleosome, CBP/p300, (NCOA1, NCOA2, NCOA3)
  Activated PPARG:RXRA:LPL gene:nucleosomes = complex of PPARG:RXRA, PPARG natural ligands, TRAP coactivator complex, LPL gene:Nucleosome, RXRA natural ligands, PPARGC1A, PPARGC1B, CBP/p300, (NCOA1, NCOA2, NCOA3)
  Activated PPARG:RXRA:MGLL gene:nucleosomes = complex of PPARG:RXRA, PPARG natural ligands, TRAP coactivator complex, MGLL gene:Nucleosome, RXRA natural ligands, PPARGC1A, PPARGC1B, CBP/p300, (NCOA1, NCOA2, NCOA3)
  Activated PPARG:RXRA:PDK4 gene:nucleosomes = complex of PPARG:RXRA, PPARG natural ligands, TRAP coactivator complex, PDK4 gene:Nucleosome, RXRA natural ligands, PPARGC1A, PPARGC1B, CBP/p300, (NCOA1, NCOA2, NCOA3)
  Activated PPARG:RXRA:PEX11A gene:nucleosomes = complex of PPARG:RXRA, PPARG natural ligands, TRAP coactivator complex, PEX11A gene:Nucleosome, RXRA natural ligands, PPARGC1A, PPARGC1B, CBP/p300, (NCOA1, NCOA2, NCOA3)
  Activated PPARG:RXRA:PLIN1 gene:nucleosomes = complex of PPARG:RXRA, PPARG natural ligands, TRAP coactivator complex, RXRA natural ligands, PPARGC1A, PPARGC1B, PLIN1 gene:Nucleosome, CBP/p300, (NCOA1, NCOA2, NCOA3)
  Activated PPARG:RXRA:PLIN2 gene:nucleosomes = complex of PPARG:RXRA, PPARG natural ligands, TRAP coactivator complex, RXRA natural ligands, PPARGC1A, PPARGC1B, PLIN2 gene:nucleosome, CBP/p300, (NCOA1, NCOA2, NCOA3)
  Activated PPARG:RXRA:PLIN4 gene:nucleosomes = complex of PLIN4 gene:Nucleosome, PPARG:RXRA, PPARG natural ligands, TRAP coactivator complex, RXRA natural ligands, PPARGC1A, PPARGC1B, CBP/p300, (NCOA1, NCOA2, NCOA3)
  Activated PPARG:RXRA:PNPLA2 gene:nucleosomes = complex of PPARG:RXRA, PPARG natural ligands, TRAP coactivator complex, PNPLA2 gene:Nucleosome, RXRA natural ligands, PPARGC1A, PPARGC1B, CBP/p300, (NCOA1, NCOA2, NCOA3)
  Activated PPARG:RXRA:PPARG gene:nucleosomes = complex of PPARG:RXRA, PPARG natural ligands, TRAP coactivator complex, PPARG gene:Nucleosomes, RXRA natural ligands, PPARGC1A, PPARGC1B, CBP/p300, (NCOA1, NCOA2, NCOA3)
  Activated PPARG:RXRA:SCD gene:nucleosomes = complex of PPARG:RXRA, PPARG natural ligands, TRAP coactivator complex, RXRA natural ligands, PPARGC1A, PPARGC1B, SCD gene:Nucleosome, CBP/p300, (NCOA1, NCOA2, NCOA3)
  Activated p-Y78,Y102-PPARG2:RXRA:SCD5 gene:nucleosomes = complex of PPARG natural ligands, TRAP coactivator complex, RXRA natural ligands, PPARGC1A, PPARGC1B, p-Y78,Y102-PPARG2:RXRA:SCD5 gene:nucleosomes, CBP/p300, (NCOA1, NCOA2, NCOA3)
  Activated p-Y78,Y102-PPARG2:RXRA:THRSP gene:nucleosomes = complex of PPARG natural ligands, TRAP coactivator complex, RXRA natural ligands, PPARGC1A, PPARGC1B, p-Y78,Y102-PPARG2:RXRA:THRSP gene:nucleosomes, CBP/p300, (NCOA1, NCOA2, NCOA3)
Evidence (PubMed): 14636573, 9367882, 10347167, 18469005, 9121466, 25446101, 32990725, 9744270, 17761950, 21220509, 18039840, 35679710, 11714715, 9041124, 28890360, 10339548, 20660480, 10075656, 16314690, 10788465, 10882139, 19282365, 29263365, 31422874, 33329381, 26113042, 11027271, 21719705, 23319938, 12200443, 10558993, 12037571, 25985799, 16936200, 16679291, 12507421, 20194623, 34619292, 25305559
Leads to: step 10